Organism: Mus musculus

Ligands in cell-cell communication lists:
- Il7 (Interleukin-7): listed by Baccin 2020, Cain 2020, CellTalkDB, ConnectomeDB2025, NicheNet v1, OmniPath ligrecextra, Skelly 2018, Yuzwa 2016; inferred from the human pair; stimulation; Interleukin; secreted ligand; curators' verdict: correct; PMID 8449219, 11858939, 7522165, 8128231, 19141282, 1558969, 8204885, 8266077, 2317865, 17145710, 20089933, 8409434, 10390077, 23331499
- Tslp (Thymic stromal lymphopoietin): listed by Baccin 2020, Cain 2020, CellTalkDB, ConnectomeDB2025, NicheNet v1, OmniPath ligrecextra, Skelly 2018, Yuzwa 2016; inferred from the human pair; stimulation; Cytokine; secreted ligand; curators' verdict: not expressed; PMID 9916685, 18039955, 11418668, 28368013, 10974032, 10881176
- Ppbp: listed by NicheNet v1, Yuzwa 2016; predicted
- Ttr (Transthyretin): listed by NicheNet v1, Yuzwa 2016; predicted
- Apoa1 (Apolipoprotein A-I): listed by NicheNet v1; predicted
- Calr (Calreticulin): listed by NicheNet v1; predicted
- Crlf2 (Cytokine receptor-like factor 2): listed by NicheNet v1; predicted
- Gstp2 (Glutathione S-transferase P 2): listed by NicheNet v1; predicted
- Trf: listed by NicheNet v1; predicted

Receptor: Il7r
Protein name: Interleukin-7 receptor subunit alpha